Transcription factor: PGR (progesterone receptor)
Organism: Homo sapiens
Source: CollecTRI
Content: signed transcription factor to target gene interactions collected from curated and text-mined resources

Activated targets (49):
- OXTR (oxytocin receptor): ExTRI, GEREDB, NTNU curated; PMID 16254027
- PAPPA (pappalysin 1): GEREDB; PMID 2481855
- STAT5A (signal transducer and activator of transcription 5A): GEREDB; PMID 10732325
- E2F1 (E2F transcription factor 1): ExTRI, GEREDB, NTNU curated, TRRUST; PMID 20123965
- IGFBP1 (insulin like growth factor binding protein 1): ExTRI, NTNU curated, TRRUST; PMID 10459849, 11117526, 12489992, 15987820, 9178756
- CCT6A (chaperonin containing TCP1 subunit 6A): ExTRI, NTNU curated; PMID 23644154
- KLK4 (kallikrein related peptidase 4): ExTRI, NTNU curated, SIGNOR, TRRUST; PMID 19147544
- RB1 (RB transcriptional corepressor 1): GEREDB; PMID 8640761
- TIMP3 (TIMP metallopeptidase inhibitor 3): GEREDB; PMID 19389837
- ADCYAP1 (adenylate cyclase activating polypeptide 1): GEREDB; PMID 10537148, 11027674
- IGFBP5 (insulin like growth factor binding protein 5): ExTRI, NTNU curated; PMID 10473602
- PLIN2 (perilipin 2): ExTRI, NTNU curated; PMID 22272226
- SERPINB5 (serpin family B member 5): NTNU curated; PMID 2005127
- NFKBIA (NFKB inhibitor alpha): ExTRI, NTNU curated; PMID 12361720
- CCND1 (cyclin D1): ExTRI, NTNU curated, TRRUST; PMID 15282324, 20479568, 22396492, 22542550, 22892083
- PFKFB3 (6-phosphofructo-2-kinase/fructose-2,6-biphosphatase 3): ExTRI, NTNU curated; PMID 22115192
- PLD1 (phospholipase D1): ExTRI, NTNU curated, TRRUST; PMID 21284604
- ACTG2 (actin gamma 2, smooth muscle): GEREDB; PMID 10952926
- SPP1 (secreted phosphoprotein 1): GEREDB; PMID 12161340
- ZEB1 (zinc finger E-box binding homeobox 1): ExTRI, NTNU curated; PMID 21079000
- GFAP (glial fibrillary acidic protein): GEREDB; PMID 16581042
- FKBP5 (FKBP prolyl isomerase 5): ExTRI, NTNU curated; PMID 19036901, 22891251
- IGF1R (insulin like growth factor 1 receptor): ExTRI, NTNU curated; PMID 14534541
- KLF5 (KLF transcription factor 5): ExTRI, NTNU curated, TFactS; PMID 21566082
- HLTF (helicase like transcription factor): ExTRI, GEREDB, NTNU curated, TRRUST; PMID 12890680, 18174357
- EGFR (epidermal growth factor receptor): ExTRI, GEREDB, NTNU curated, TRRUST; PMID 16449295, 17074804, 22542550, 8347631
- TH (tyrosine hydroxylase): ExTRI, NTNU curated; PMID 21815951
- TNFSF11 (TNF superfamily member 11): ExTRI, NTNU curated; PMID 23616122, 24014651
- MUC1 (mucin 1, cell surface associated): ExTRI, NTNU curated; PMID 16740655, 20484415, 20962044
- CALCA (calcitonin related polypeptide alpha): ExTRI, NTNU curated; PMID 9724048
- GSTM2 (glutathione S-transferase mu 2): GEREDB; PMID 18692819
- IRS2 (insulin receptor substrate 2): ExTRI, GEREDB, NTNU curated, TRRUST; PMID 10077005, 14534541, 18819936
- MBP (myelin basic protein): GEREDB; PMID 12887683
- PAEP (progestagen associated endometrial protein): ExTRI, NTNU curated; PMID 12529418, 16622300
- ADAMTS1 (ADAM metallopeptidase with thrombospondin type 1 motif 1): ExTRI, NTNU curated; PMID 15256533
- FSHB (follicle stimulating hormone subunit beta): ExTRI, GEREDB, NTNU curated; PMID 19357364, 22294749
- CDKN1B (cyclin dependent kinase inhibitor 1B): ExTRI, NTNU curated; PMID 17015480
- BCL2 (BCL2 apoptosis regulator): DoRothEA-A, ExTRI, GOA, HTRI, NTNU curated, TRRUST; PMID 17785366, 9306964
- CDKN1A (cyclin dependent kinase inhibitor 1A): ExTRI, NTNU curated; PMID 17015480, 18202149, 21184768, 23178160, 23574718
- SLPI (secretory leukocyte peptidase inhibitor): ExTRI, NTNU curated; PMID 16384861
- ESR2 (estrogen receptor 2): ExTRI, NTNU curated; PMID 11014241
- HSD11B2 (hydroxysteroid 11-beta dehydrogenase 2): ExTRI, NTNU curated; PMID 18378698
- FOLR1 (folate receptor alpha): ExTRI, GEREDB, NTNU curated; PMID 17192405
- LIF (LIF interleukin 6 family cytokine): ExTRI, NTNU curated; PMID 9497103
- DUSP1 (dual specificity phosphatase 1): ExTRI, NTNU curated, TRRUST; PMID 22020934
- IRS1 (insulin receptor substrate 1): ExTRI, NTNU curated; PMID 14534541
- FN1 (fibronectin 1): ExTRI, NTNU curated; PMID 14611684
- ZFHX3 (zinc finger homeobox 3): ExTRI, NTNU curated; PMID 23159610
- SLC5A1 (solute carrier family 5 member 1): GEREDB; PMID 18753604

Repressed targets (25):
- FOXP3 (forkhead box P3): TRRUST; PMID 18685848
- CSN2 (casein beta): ExTRI, NTNU curated; PMID 10418993, 10732325, 16973758, 21527503
- FOS (Fos proto-oncogene, AP-1 transcription factor subunit): GEREDB; PMID 12080023
- ABCG2 (ATP binding cassette subfamily G member 2 (JR blood group)): ExTRI, NTNU curated, TRRUST; PMID 18042733, 18991020, 22348324, 23988382
- CYP19A1 (cytochrome P450 family 19 subfamily A member 1): ExTRI, GEREDB, NTNU curated, TRRUST; PMID 18483177, 21628418
- ERBB2 (erb-b2 receptor tyrosine kinase 2): GEREDB, TRRUST; PMID 15917412, 18483177
- LTF (lactotransferrin): GEREDB; PMID 10727250
- MYC (MYC proto-oncogene, bHLH transcription factor): ExTRI, NTNU curated, TRRUST; PMID 10651641, 22396492, 22892083, 8701093, 9305935, 9408078
- PTP4A3 (protein tyrosine phosphatase 4A3): ExTRI, NTNU curated; PMID 8397827
- HYAL1 (hyaluronidase 1): GOA; PMID 21695196
- PRL (prolactin): ExTRI, GEREDB, NTNU curated; PMID 10499541, 7113584, 8015553
- VCAM1 (vascular cell adhesion molecule 1): GEREDB; PMID 11156860
- IL10 (interleukin 10): TRRUST; PMID 18685848
- GJA1 (gap junction protein alpha 1): ExTRI, NTNU curated; PMID 19423654, 22669741
- GAPDH (glyceraldehyde-3-phosphate dehydrogenase): GEREDB; PMID 15225997
- SUMO1 (small ubiquitin like modifier 1): GEREDB; PMID 14500579, 16175636
- PLA2G4A (phospholipase A2 group IVA): GEREDB; PMID 20156884
- CRH (corticotropin releasing hormone): ExTRI, GEREDB, NTNU curated; PMID 15112058
- FOSL1 (FOS like 1, AP-1 transcription factor subunit): GEREDB; PMID 12080023
- RELA (RELA proto-oncogene, NF-kB subunit): TRRUST; PMID 8626413
- MMP2 (matrix metallopeptidase 2): ExTRI, NTNU curated; PMID 19426551
- TFF1 (trefoil factor 1): GEREDB; PMID 8040677
- VEGFA (vascular endothelial growth factor A): ExTRI, GEREDB, NTNU curated, TRRUST; PMID 12568850, 14662796, 15860260, 22542550, 9458078
- JUNB (JunB proto-oncogene, AP-1 transcription factor subunit): GEREDB; PMID 12080023
- PTGS2 (prostaglandin-endoperoxide synthase 2): ExTRI, GEREDB, NTNU curated, TRRUST; PMID 16772530, 18048499, 18483177

Targets with no sign in the literature, counted as activated by default (59):
- ABCB1 (ATP binding cassette subfamily B member 1): ExTRI, NTNU curated; PMID 17131043
- ACP3 (acid phosphatase 3): GEREDB; PMID 11280747
- ATP1B1 (ATPase Na+/K+ transporting subunit beta 1): TRRUST; PMID 22330642
- BCL2L1 (BCL2 like 1): ExTRI, NTNU curated; PMID 21184768
- CCN1 (cellular communication network factor 1): GEREDB; PMID 12374462
- CD28 (CD28 molecule): HTRI; PMID 20034404
- CDK2AP1 (cyclin dependent kinase 2 associated protein 1): GEREDB; PMID 20354353
- COL5A2 (collagen type V alpha 2 chain): HTRI; PMID 20034404
- COMT (catechol-O-methyltransferase): GEREDB; PMID 17689241
- CRABP2 (cellular retinoic acid binding protein 2): GEREDB; PMID 20702525
- CRYGB (crystallin gamma B): ExTRI, NTNU curated; PMID 21941057
- CTSV (cathepsin V): GEREDB; PMID 14681235
- CXCL1 (C-X-C motif chemokine ligand 1): ExTRI, NTNU curated; PMID 23747964
- CYP1A1 (cytochrome P450 family 1 subfamily A member 1): GEREDB; PMID 15050408
- DKK1 (dickkopf Wnt signaling pathway inhibitor 1): ExTRI, NTNU curated; PMID 22259059
- ERRFI1 (ERBB receptor feedback inhibitor 1): ExTRI, NTNU curated; PMID 19439667
- ESR1 (estrogen receptor 1): DoRothEA-A, ExTRI, HTRI, NTNU curated, TRRUST; PMID 11014241, 16982776, 19147702, 23322423
- ETS2 (ETS proto-oncogene 2, transcription factor): HTRI; PMID 20034404
- FAM110C (family with sequence similarity 110 member C): ExTRI, NTNU curated; PMID 22460667
- GH1 (growth hormone 1): GEREDB; PMID 15046957, 7113584
- GIP (gastric inhibitory polypeptide): GEREDB; PMID 20452407
- GNRH1 (gonadotropin releasing hormone 1): ExTRI, NTNU curated; PMID 15562029, 8734471
- H1-2 (H1.2 linker histone, cluster member): ExTRI; PMID 12650697
- HLA-G (major histocompatibility complex, class I, G): ExTRI, NTNU curated; PMID 16684846
- HPGD (15-hydroxyprostaglandin dehydrogenase): ExTRI, NTNU curated; PMID 10650939
- ID4 (inhibitor of DNA binding 4): ExTRI, NTNU curated; PMID 18687774
- IGFBP4 (insulin like growth factor binding protein 4): ExTRI, NTNU curated; PMID 7679899
- IHH (Indian hedgehog signaling molecule): ExTRI, NTNU curated; PMID 22155565
- ITGA6 (integrin subunit alpha 6): GEREDB; PMID 16645042
- KAT6B (lysine acetyltransferase 6B): HTRI; PMID 20034404
- KLK3 (kallikrein related peptidase 3): TRRUST; PMID 9052414
- LCP1 (lymphocyte cytosolic protein 1): GEREDB; PMID 8055865
- LHB (luteinizing hormone subunit beta): ExTRI, NTNU curated; PMID 19106225
- LHCGR (luteinizing hormone/choriogonadotropin receptor): GEREDB; PMID 18456902
- LYZ (lysozyme): ExTRI, NTNU curated; PMID 3458241
- NR3C2 (nuclear receptor subfamily 3 group C member 2): GEREDB; PMID 7649087
- OGG1 (8-oxoguanine DNA glycosylase): GEREDB; PMID 19372234
- OTOF (otoferlin): HTRI; PMID 20034404
- PARP1 (poly(ADP-ribose) polymerase 1): GEREDB; PMID 9582507
- PGR (progesterone receptor): ExTRI, NTNU curated; PMID 12088866, 8530508
- PIBF1 (progesterone immunomodulatory binding factor 1): GEREDB; PMID 12171323
- PROS1 (protein S): HTRI; PMID 17958742
- PTGER2 (prostaglandin E receptor 2): ExTRI, NTNU curated; PMID 12940822
- RGCC (regulator of cell cycle): GEREDB; PMID 18308847
- RLN1 (relaxin 1): DoRothEA-A, HTRI, TRRUST; PMID 15149733
- RLN2 (relaxin 2): DoRothEA-A, HTRI, TRRUST; PMID 15149733
- S100G (S100 calcium binding protein G): GEREDB; PMID 15329476, 19654335, 8425470
- SERPINE1 (serpin family E member 1): GEREDB; PMID 11303186
- SGK1 (serum/glucocorticoid regulated kinase 1): ExTRI, NTNU curated; PMID 18321550
- SNAP25 (synaptosome associated protein 25): GEREDB; PMID 17595323
- STC1 (stanniocalcin 1): ExTRI, NTNU curated; PMID 19706513
- STRA6 (signaling receptor and transporter of retinol STRA6): GEREDB; PMID 20702525
- TCF4 (transcription factor 4): HTRI; PMID 20034404
- THBS1 (thrombospondin 1): ExTRI, GEREDB, NTNU curated; PMID 19570906
- TRPV4 (transient receptor potential cation channel subfamily V member 4): ExTRI, GEREDB, NTNU curated; PMID 19701771
- VDR (vitamin D receptor): GEREDB; PMID 12174912
- WNT1 (Wnt family member 1): ExTRI, NTNU curated; PMID 23921636
- YWHAQ (tyrosine 3-monooxygenase/tryptophan 5-monooxygenase activation protein theta): TRRUST; PMID 22329840
- ZKSCAN7 (zinc finger with KRAB and SCAN domains 7): HTRI; PMID 20034404
